TCA cycle VI (Helicobacter)

Organisms with evidence: Helicobacter pylori 26695, Escherichia coli str. K-12 substr. MG1655, Mycobacterium tuberculosis H37Rv, Daucus carota, Acetobacter aceti, Saccharomyces cerevisiae, Haloarcula marismortui, Homo sapiens, Arabidopsis thaliana, Aspergillus terreus, Salmonella enterica subsp. enterica serovar Typhimurium, Azotobacter vinelandii, Helicobacter pylori SS1, Chlorobium limicola, Sulfurisphaera tokodaii str. 7, Methanococcus maripaludis, Hydrogenobacter thermophilus, Ascaris suum
Source: MetaCyc

Identifier: REDCITCYC
Synonyms: Krebs cycle; tricarboxylic acid cycle; TCA cycle; citric acid cycle
Pathway class: TCA cycle
Linked pathways: oxaloacetate -> L-aspartate biosynthesis; 2-oxoglutarate -> Amino Acid Biosynthesis -> L-glutamate biosynthesis I; succinate -> L-lysine biosynthesis I -> superpathway of L-homoserine and L-methionine biosynthesis
Expected taxonomic range: Bacteria
Key reactions: acetoacetate CoA-transferase

Reactions in order:
1. (S)-malate + a menaquinone => oxaloacetate + a menaquinol (EC 1.1.5.4; RXNI-3)
   enzyme: malate:quinone oxidoreductase [Helicobacter pylori], encoded by mqo (HP_0086); cofactors: FAD; located in membrane
   follows step 9
2. acetyl-CoA + H2O + oxaloacetate => citrate + coenzyme A + H+ (EC 2.3.3.3, 2.3.3.16, 2.3.3.1; CITSYN-RXN)
   enzyme: citrate synthase [Escherichia coli], encoded by gltA (b0720); activated by acetyl-CoA (allosteric), K+, ADP-D-ribose; inhibited by 2-oxoglutarate (allosteric), adenosine 3'-monophosphate (competitive), carboxymethyl-CoA, NADH (allosteric), propanoyl-CoA; located in cytosol
   enzyme: citrate synthase, gene not recorded
   enzyme: citrate synthase [Mycobacterium tuberculosis], encoded by gltA2 (Rv0896)
   enzyme: citrate synthase [Daucus carota], encoded by CS (O80433); located in mitochondrion
   enzyme: citrate synthase [Acetobacter aceti], encoded by aarA (P20901)
   enzyme: citrate synthase [Saccharomyces cerevisiae], encoded by CIT3 (YPR001W)
   enzyme: citrate synthase [Helicobacter pylori], encoded by gltA (HP_0026)
   enzyme: citrate synthase [Escherichia coli], encoded by prpC (b0333); located in cytosol
   enzyme: citrate synthase [Haloarcula marismortui], encoded by citZ (Q5UZI9)
   enzyme: citrate synthase [Homo sapiens], encoded by CS (O75390)
   enzyme: citrate synthase [Arabidopsis thaliana], encoded by CSY4 (At2g44350); located in mitochondrion
3. citrate <=> cis-aconitate + H2O (EC 4.2.1.3; ACONITATEDEHYDR-RXN)
   enzyme: citrate dehydratase [Homo sapiens], encoded by ACO2 (Q99798); located in mitochondrial lumen
   enzyme: aconitase [Aspergillus terreus], encoded by Aco (O74699); located in mitochondrial lumen
   enzyme: aconitate hydratase [Salmonella enterica], encoded by acnB (STM0158), acnA (STM1712)
   enzyme: citrate hydro-lyase [Escherichia coli], encoded by acnB (b0118); cofactors: a [4Fe-4S] iron-sulfur cluster; located in cytosol
   enzyme: citrate hydro-lyase (cis-aconitate-forming), gene not recorded (protein aconitase)
   enzyme: Cytoplasmic aconitate hydratase [Homo sapiens], encoded by ACO1 (P21399); located in cytosol
   enzyme: aconitase [Arabidopsis thaliana], encoded by ACO1 (At4g35830)
   enzyme: citrate hydro-lyase (cis-aconitate-forming) [Mycobacterium tuberculosis], encoded by acn (Rv1475c)
   enzyme: aconitate hydratase [Saccharomyces cerevisiae], encoded by ACO1 (YLR304C)
   enzyme: citrate hydro-lyase (cis-aconitate-forming) [Escherichia coli], encoded by acnA (b1276); cofactors: a [4Fe-4S] iron-sulfur cluster; located in cytosol
4. cis-aconitate + H2O <=> D-threo-isocitrate (EC 4.2.1.3; ACONITATEHYDR-RXN)
   enzyme: D-threo-isocitrate hydro-lyase (cis-aconitate-forming) [Mycobacterium tuberculosis], encoded by acn (Rv1475c)
   enzyme: D-threo-isocitrate hydro-lyase (cis-aconitate-forming) [Escherichia coli], encoded by acnA (b1276); cofactors: a [4Fe-4S] iron-sulfur cluster; located in cytosol
   enzyme: aconitate hydratase [Saccharomyces cerevisiae], encoded by ACO1 (YLR304C)
   enzyme: D-threo-isocitrate hydro-lyase [Escherichia coli], encoded by acnB (b0118); cofactors: a [4Fe-4S] iron-sulfur cluster; located in cytosol
   enzyme: aconitase [Arabidopsis thaliana], encoded by ACO1 (At4g35830)
   enzyme: aconitate hydratase [Homo sapiens], encoded by ACO1 (P21399); located in cytosol
   enzyme: D-threo-isocitrate hydro-lyase (cis-aconitate-forming), gene not recorded (protein aconitase)
   enzyme: aconitate hydratase [Homo sapiens], encoded by ACO2 (Q99798); located in mitochondrial lumen
5. D-threo-isocitrate + NADP+ <=> 2-oxoglutarate + CO2 + NADPH (EC 1.1.1.42; ISOCITDEH-RXN)
   enzyme: NADP+-dependent isocitrate dehydrogenase [Arabidopsis thaliana], encoded by cICDH (At1g65930)
   enzyme: isocitrate dehydrogenase [Homo sapiens], encoded by IDH2 (P48735), IDH1 (O75874)
   enzyme: isocitrate dehydrogenase [Azotobacter vinelandii], encoded by icd (P16100)
   enzyme: isocitrate dehydrogenase [Haloarcula marismortui], encoded by icd (Q5UXA4)
   enzyme: isocitrate dehydrogenase [Helicobacter pylori], encoded by icd (B2ZP83)
   enzyme: isocitrate dehydrogenase [Escherichia coli], encoded by icd (b1136); cofactors: Mn2+; inhibited by 3-oxalomalate (competitive), oxaloacetate (competitive), glyoxylate (competitive), phenylglyoxal, phosphoenolpyruvate (allosteric); located in cytosol
   enzyme: NADP-dependent isocitrate dehydrogenase [Saccharomyces cerevisiae], encoded by IDP2 (YLR174W); inhibited by 2-oxoglutarate (competitive)
   enzyme: isocitrate dehydrogenase [Mycobacterium tuberculosis], encoded by icd1 (Rv3339c); cofactors: Zn2+, Mg2+
   enzyme: isocitrate dehydrogenase [Chlorobium limicola], encoded by idh (Q8L0X8); cofactors: NADPH; inhibited by oxaloacetate (competitive)
6. 2-oxoglutarate + coenzyme A + 2 oxidized ferredoxin [iron-sulfur] cluster <=> succinyl-CoA + CO2 + 2 reduced ferredoxin [iron-sulfur] cluster + H+ (EC 1.2.7.3; 2-OXOGLUTARATE-SYNTHASE-RXN)
   enzyme: 2-oxoglutarate:ferredoxin oxidoreductase [Sulfolobus tokodaii], encoded by ST2300 (P72578); cofactors: a [4Fe-4S] iron-sulfur cluster, thiamine diphosphate, Mg2+
   enzyme: 2-oxoglutarate:acceptor oxidoreductase [Helicobacter pylori], encoded by oorD (O25310) + oorA (O25311) + oorB (O25312) + oorC (O25313)
   enzyme: 2-oxoglutarate synthase [Methanococcus maripaludis], encoded by korD (Q6LWM2) + korG (Q6LXN4) + korB (Q6LXN3) + korA (Q6M1B3)
   enzyme: 2-oxoglutarate:ferredoxin oxidoreductase [Hydrogenobacter thermophilus], encoded by korA (Q9AJM0) + korB (Q9AJL9)
   enzyme: 2-oxoglutarate:ferredoxin oxidoreductase [Mycobacterium tuberculosis], encoded by korB (Rv2454c) + korA (Rv2455c); cofactors: thiamine diphosphate
   enzyme: 2-oxoglutarate:ferredoxin oxidoreductase, gene not recorded (protein α subunit + β subunit); cofactors: a [4Fe-4S] iron-sulfur cluster, thiamine diphosphate; inhibited by coenzyme A (competitive)
7. succinyl-CoA + acetoacetate <=> succinate + acetoacetyl-CoA (EC 2.8.3.5; RXNI-2)
   enzyme: succinyl-CoA:acetoacetate CoA-transferase [Helicobacter pylori], encoded by scoB (HP_0692) + scoA (HP_0691)
   enzyme: acetoacetate CoA-transferase [Homo sapiens], encoded by OXCT1 (P55809); located in mitochondrion
8. a menaquinone [out] + succinate <=> a menaquinol [out] + fumarate (EC 1.3.5.1; R601-RXN)
   enzyme: fumarate reductase [Escherichia coli], encoded by frdA (b4154) + frdB (b4153) + frdC (b4152) + frdD (b4151); cofactors: a [2Fe-2S] iron-sulfur cluster, a [3Fe-4S] iron-sulfur cluster, a [4Fe-4S] iron-sulfur cluster, FAD; inhibited by malonate (competitive), pentachlorophenol (competitive), a ubiquinol analogue (competitive), a 2-alkyl-dinitrophenol derivative (competitive), oxaloacetate, 2-n-heptyl-4-hydroxyquinoline-N-oxide (noncompetitive), a 2-alkyl-dinitrophenol derivative (noncompetitive); located in inner membrane (sensu Gram-negative Bacteria), cytosol
   enzyme: fumarate reductase [Helicobacter pylori], encoded by frdC (HP_0193) + frdA (HP_0192) + frdB (HP_0191)
9. fumarate + H2O <=> (S)-malate (EC 4.2.1.2; FUMHYDR-RXN)
   enzyme: fumarase [Helicobacter pylori], encoded by fumC (HP_1325)
   enzyme: fumarase B [Escherichia coli], encoded by fumB (b4122); inhibited by superoxide
   enzyme: fumarase [Escherichia coli], encoded by fumD (b1675), fumE (b2929); located in cytosol
   enzyme: fumarase, gene not recorded
   enzyme: fumarase [Arabidopsis thaliana], encoded by FUM2 (At5g50950); located in cytosol
   enzyme: fumarase [Ascaris suum], encoded by AY296131 (Q7Z1D9); inhibited by NAD+ (competitive), meso-tartrate (competitive), ATP (competitive)
   enzyme: fumarate hydratase [Homo sapiens], encoded by FH (P07954)
   enzyme: fumarase C [Escherichia coli], encoded by fumC (b1611); inhibited by citrate (competitive), tungstate (competitive); located in cytosol
   enzyme: fumarate hydratase, gene not recorded
   enzyme: fumarase A [Escherichia coli], encoded by fumA (b1612); cofactors: a [4Fe-4S] iron-sulfur cluster; inhibited by superoxide, 2-hydroxy-3-nitropropionate, Ag+, Cd2+, Zn2+, Hg2+
   enzyme: fumarase [Mycobacterium tuberculosis], encoded by fumC (Rv1098c)

Genes (46): mqo, gltA, gltA2, CS, aarA, CIT3, prpC, citZ, CSY4, ACO2, Aco, acnB, ACO1, acn, acnA, cICDH, IDH2, icd, IDH1, IDP2, icd1, idh, ST2300, oorD, oorA, oorB, oorC, korD, korG, korB, korA, scoB, scoA, OXCT1, frdA, frdB, frdC, frdD, fumC, fumB, fumD, FUM2, AY296131, FH, fumE, fumA
